Organism: Homo sapiens

Regulation collected from pathway and interaction resources:
Small molecules without a cited paper, each acts on [this gene product]: 60750 [CancerDrugsDB]

Intercellular roles and location: cell surface, plasma membrane, receptor, transmembrane

Target: OR4D6
Identifier: Q8NGJ1
Protein name: Olfactory receptor 4D6